Ether lipid metabolism - Homo sapiens (human)
KEGG pathway hsa00565
Organism: Homo sapiens (human) (Eukaryotes > Animals > Mammals > Primates)
Class: Metabolism > Lipid metabolism

[Sulfoglycolipids biosynthesis, ceramide/1-alkyl-2-acylglycerol => sulfatide/seminolipid (module M00067, complete in this genome)]
(1) N-Acylsphingosine => Galactosylceramide. UDP-alpha-D-galactose + N-Acylsphingosine <=> UDP + Galactosylceramide (R01500, EC 2.4.1.47). Catalysed by ceramide galactosyltransferase: UGT8 (7368).
(2) Galactosylceramide => Sulfatide. 3'-Phosphoadenylyl sulfate + Galactosylceramide <=> Adenosine 3',5'-bisphosphate + Sulfatide (R04017, EC 2.8.2.11). Catalysed by galactosylceramide sulfotransferase: GAL3ST1 (9514).
(3) New starting compound: 1-Alkyl-2-acylglycerol => Galactosyl-1-alkyl-2-acylglycerol. 1-Alkyl-2-acylglycerol + UDP-alpha-D-galactose <=> Galactosyl-1-alkyl-2-acylglycerol + UDP (R10804, EC 2.4.1.47). Catalysed by ceramide galactosyltransferase: UGT8.
(4) Galactosyl-1-alkyl-2-acylglycerol => Seminolipid. 3'-Phosphoadenylyl sulfate + Galactosyl-1-alkyl-2-acylglycerol <=> Adenosine 3',5'-bisphosphate + Seminolipid (R10805, EC 2.8.2.11). Catalysed by galactosylceramide sulfotransferase: GAL3ST1.

[Further reactions]
  1-(1-Alkenyl)-sn-glycero-3-phosphocholine => sn-Glycero-3-phosphocholine. 1-(1-Alkenyl)-sn-glycero-3-phosphocholine + H2O <=> Aldehyde + sn-Glycero-3-phosphocholine (R02745, EC 3.3.2.2). Catalysed by alkenylglycerophosphocholine hydrolase: TMEM86A (144110), TMEM86B (255043).
  sn-Glycero-3-phosphoethanolamine => 1-(1-Alkenyl)-sn-glycero-3-phosphoethanolamine. 1-(1-Alkenyl)-sn-glycero-3-phosphoethanolamine + H2O <=> Aldehyde + sn-Glycero-3-phosphoethanolamine (R03415, EC 3.3.2.2). Catalysed by alkenylglycerophosphocholine hydrolase: TMEM86A, TMEM86B.
  1-(1-Alkenyl)-sn-glycero-3-phosphoethanolamine => O-1-Alk-1-enyl-2-acyl-sn-glycero-3-phosphoethanolamine. Acyl-CoA + 1-(1-Alkenyl)-sn-glycero-3-phosphoethanolamine <=> CoA + O-1-Alk-1-enyl-2-acyl-sn-glycero-3-phosphoethanolamine (R04413, EC 2.3.1.121). Catalysed by lysophospholipid acyltransferase: LPCAT4 (254531).
  O-1-Alk-1-enyl-2-acyl-sn-glycero-3-phosphoethanolamine => 1-(1-Alkenyl)-sn-glycero-3-phosphoethanolamine. O-1-Alk-1-enyl-2-acyl-sn-glycero-3-phosphoethanolamine + H2O <=> 1-(1-Alkenyl)-sn-glycero-3-phosphoethanolamine + Carboxylate (R07379, EC 3.1.1.4). Catalysed by secretory phospholipase A2: PLA2G10BP (100652777), PLA2G2D (26279), PLA2G2E (30814), PLA2G2C (391013), PLA2G3 (50487), PLA2G1B (5319), PLA2G2A (5320), PLA2G5 (5322), PLA2G2F (64600), PLA2G12A (81579), PLA2G10 (8399), PLA2G12B (84647); phospholipase B1, membrane-associated: PLB1 (151056); cytosolic phospholipase A2: PLA2G4B (100137049), PLA2G4E (123745), PLA2G4F (255189), PLA2G4D (283748), PLA2G4A (5321), PLA2G4C (8605), JMJD7-PLA2G4B (8681); calcium-independent phospholipase A2: PLA2G6 (8398); HRAS-like suppressor 3: PLAAT3 (11145), PLAAT2 (54979).
  1-(1-Alkenyl)-sn-glycero-3-phosphoethanolamine => 1-(1-Alkenyl)-sn-glycerol. 1-(1-Alkenyl)-sn-glycero-3-phosphoethanolamine + H2O <=> 1-(1-Alkenyl)-sn-glycerol + Ethanolamine phosphate (R07380, EC 3.1.4.-). Catalysed by ectonucleotide pyrophosphatase/phosphodiesterase family member 6: ENPP6 (133121).
  1-(1-Alkenyl)-sn-glycero-3-phosphoethanolamine => 1-(1-Alkenyl)-sn-glycero-3-phosphate. 1-(1-Alkenyl)-sn-glycero-3-phosphoethanolamine + H2O <=> 1-(1-Alkenyl)-sn-glycero-3-phosphate + Ethanolamine (R07388, EC 3.1.4.39). Catalysed by ectonucleotide pyrophosphatase/phosphodiesterase family member 2: ENPP2 (5168); lysophospholipase D: GDPD1 (284161), GDPD3 (79153).
  O-1-Alk-1-enyl-2-acyl-sn-glycero-3-phosphoethanolamine <=> 1-Alkenyl-2-acylglycerol. O-1-Alk-1-enyl-2-acyl-sn-glycero-3-phosphoethanolamine + CMP <=> 1-Alkenyl-2-acylglycerol + CDP-ethanolamine (R07384, EC 2.7.8.1). Catalysed by ethanolaminephosphotransferase: SELENOI (85465); choline/ethanolamine phosphotransferase: CEPT1 (10390).
  O-1-Alk-1-enyl-2-acyl-sn-glycero-3-phosphoethanolamine => 2-Acyl-1-(1-alkenyl)-sn-glycero-3-phosphate. O-1-Alk-1-enyl-2-acyl-sn-glycero-3-phosphoethanolamine + H2O <=> 2-Acyl-1-(1-alkenyl)-sn-glycero-3-phosphate + Ethanolamine (R07385, EC 3.1.4.4). Catalysed by phospholipase D1/2: PLD1 (5337), PLD2 (5338); phospholipase D3/4: PLD4 (122618), PLD3 (23646).
  1-Alkyl-2-acetyl-sn-glycerol => 2-Acetyl-1-alkyl-sn-glycero-3-phosphocholine. CDP-choline + 1-Alkyl-2-acetyl-sn-glycerol <=> CMP + 2-Acetyl-1-alkyl-sn-glycero-3-phosphocholine (R04321, EC 2.7.8.2). Catalysed by diacylglycerol cholinephosphotransferase: CHPT1 (56994); choline/ethanolamine phosphotransferase: CEPT1.
  2-Acetyl-1-alkyl-sn-glycero-3-phosphocholine => 1-Organyl-2-lyso-sn-glycero-3-phosphocholine. 2-Acetyl-1-alkyl-sn-glycero-3-phosphocholine + H2O <=> 1-Organyl-2-lyso-sn-glycero-3-phosphocholine + Acetate (R04452, EC 3.1.1.47). Catalysed by platelet-activating factor acetylhydrolase: PAFAH2 (5051), PLA2G7 (7941); platelet-activating factor acetylhydrolase IB subunit alpha: PAFAH1B1 (5048); platelet-activating factor acetylhydrolase IB subunit beta/gamma: PAFAH1B2 (5049), PAFAH1B3 (5050).
  1-Organyl-2-lyso-sn-glycero-3-phosphocholine => 2-Acetyl-1-alkyl-sn-glycero-3-phosphocholine. Acetyl-CoA + 1-Organyl-2-lyso-sn-glycero-3-phosphocholine <=> CoA + 2-Acetyl-1-alkyl-sn-glycero-3-phosphocholine (R03437, EC 2.3.1.67). Catalysed by lysophosphatidylcholine acyltransferase / lyso-PAF acetyltransferase: LPCAT2 (54947), LPCAT1 (79888); lysophospholipid acyltransferase: LPCAT4.
  1-Organyl-2-lyso-sn-glycero-3-phosphocholine => 1-Radyl-2-acyl-sn-glycero-3-phosphocholine. Acyl-CoA + 1-Organyl-2-lyso-sn-glycero-3-phosphocholine <=> CoA + 1-Radyl-2-acyl-sn-glycero-3-phosphocholine (R03438, EC 2.3.1.23). Catalysed by lysophosphatidylcholine acyltransferase / lyso-PAF acetyltransferase: LPCAT2, LPCAT1.
  1-Radyl-2-acyl-sn-glycero-3-phosphocholine => 1-Organyl-2-lyso-sn-glycero-3-phosphocholine. 1-Radyl-2-acyl-sn-glycero-3-phosphocholine + H2O <=> 1-Organyl-2-lyso-sn-glycero-3-phosphocholine + Carboxylate (R07387, EC 3.1.1.4). Catalysed by secretory phospholipase A2: PLA2G10BP, PLA2G2D, PLA2G2E, PLA2G2C, PLA2G3, PLA2G1B, PLA2G2A, PLA2G5, PLA2G2F, PLA2G12A, PLA2G10, PLA2G12B; phospholipase B1, membrane-associated: PLB1; cytosolic phospholipase A2: PLA2G4B, PLA2G4E, PLA2G4F, PLA2G4D, PLA2G4A, PLA2G4C, JMJD7-PLA2G4B; calcium-independent phospholipase A2: PLA2G6; HRAS-like suppressor 3: PLAAT3, PLAAT2.
  2-Acyl-1-alkyl-sn-glycero-3-phosphate => 1-Alkyl-2-acylglycerol. 2-Acyl-1-alkyl-sn-glycero-3-phosphate + H2O <=> 1-Alkyl-2-acylglycerol + Orthophosphate (R04162, EC 3.1.3.4). Catalysed by phospholipid phosphatase: PLPP1 (8611), PLPP2 (8612), PLPP3 (8613).
  1-Alkyl-2-acylglycerol => 1-Alkyl-2-acylglycerophosphoethanolamine. CDP-ethanolamine + 1-Alkyl-2-acylglycerol <=> CMP + 1-Alkyl-2-acylglycerophosphoethanolamine (R06364, EC 2.7.8.1). Catalysed by ethanolaminephosphotransferase: SELENOI; choline/ethanolamine phosphotransferase: CEPT1.
  1-Alkyl-2-acylglycerophosphoethanolamine => O-1-Alk-1-enyl-2-acyl-sn-glycero-3-phosphoethanolamine. 1-Alkyl-2-acylglycerophosphoethanolamine + 2 Ferrocytochrome b5 + Oxygen + 2 H+ <=> O-1-Alk-1-enyl-2-acyl-sn-glycero-3-phosphoethanolamine + 2 Ferricytochrome b5 + 2 H2O (R04571, EC 1.14.19.77). Catalysed by plasmanylethanolamine desaturase: PEDS1 (387521), PEDS1-UBE2V1 (387522).
  1-Alkyl-2-acylglycerol => 1-Radyl-2-acyl-sn-glycero-3-phosphocholine. 1-Alkyl-2-acylglycerol + CDP-choline <=> 1-Radyl-2-acyl-sn-glycero-3-phosphocholine + CMP (R07389, EC 2.7.8.2). Catalysed by diacylglycerol cholinephosphotransferase: CHPT1; choline/ethanolamine phosphotransferase: CEPT1.
  Acylglycerone phosphate => O-Alkylglycerone phosphate. Acylglycerone phosphate + Long-chain alcohol <=> O-Alkylglycerone phosphate + Long-chain acid anion (R04311, EC 2.5.1.26). Catalysed by alkyldihydroxyacetonephosphate synthase: AGPS (8540).

[Compounds on the reference map, across all species]
sn-Glycero-3-phosphocholine; Plasmenylcholine; sn-Glycero-3-phosphoethanolamine; 2-Acetyl-1-alkyl-sn-glycero-3-phosphate; 1-Alkyl-sn-glycerol; 1-Alkyl-2-acylglycerol; Acylglycerone phosphate; 1-Alkenyl-2-acylglycerol; O-Alkylglycerone phosphate; 1-Alkyl-2-acetyl-sn-glycerol; 1-Alkyl-sn-glycero-3-phosphate; 1-Organyl-2-lyso-sn-glycero-3-phosphocholine; 1-O-Alkyl-2-acetyl-3-acyl-sn-glycerol; 1-Alkyl-2-acylglycerophosphoethanolamine; 1-(1-Alkenyl)-sn-glycero-3-phosphocholine; 2-Acetyl-1-alkyl-sn-glycero-3-phosphocholine; 1-(1-Alkenyl)-sn-glycero-3-phosphoethanolamine; O-1-Alk-1-enyl-2-acyl-sn-glycero-3-phosphoethanolamine; 1-Radyl-2-acyl-sn-glycero-3-phosphocholine; 2-Acyl-1-alkyl-sn-glycero-3-phosphate; 1-(1-Alkenyl)-sn-glycerol; 1-(1-Alkenyl)-sn-glycero-3-phosphate; 2-Acyl-1-(1-alkenyl)-sn-glycero-3-phosphate; Seminolipid; Galactosyl-1-alkyl-2-acylglycerol

[Modules complete in this genome]
  Sulfoglycolipids biosynthesis, ceramide/1-alkyl-2-acylglycerol => sulfatide/seminolipid (M00067)

[Drugs]
  Darapladib (JAN/USAN); Goxalapladib (USAN); Rilapladib (USAN); Varespladib (USAN/INN); Varespladib methyl (USAN); Ziritaxestat (USAN/INN)

[Related pathways]
  Glycerophospholipid metabolism

[References]
  Nagan N and Zoeller RA. Plasmalogens: biosynthesis and functions. Prog Lipid Res 40:199-229 (2001) doi:10.1016/S0163-7827(01)00003-0
  Montrucchio G et al. Role of platelet-activating factor in cardiovascular pathophysiology. Physiol Rev 80:1669-99 (2000) doi:10.1152/physrev.2000.80.4.1669
  Sakagami H et al. Biochemical and molecular characterization of a novel choline-specific glycerophosphodiester phosphodiesterase belonging to the nucleotide pyrophosphatase/phosphodiesterase family. J Biol Chem 280:23084-93 (2005) doi:10.1074/jbc.M413438200
